L3MBTL1 (l(3)mbt-like 1 (Drosophila))
Signalling relations curated in SPIKE. Organism: Homo sapiens.

Interacts with: H1-4 (IP) [PMID 17540172]; H3C2 [PMID 16415788]; H4C15 [PMID 16415788]; H4C5 [PMID 17540172]